NKTR (Homo sapiens): relations recorded in Comparative Toxicogenomics Database
Pathway Commons computed the links between genes from records about chemicals. Many just mean that two genes share a chemical or a treatment in the cited papers.

NKTR has its expression controlled by INS [PMID 28628672]; NOG [PMID 27188386].
NKTR is affected by 3-isobutyl-1-methyl-7H-xanthine [PMID 28628672]; 4,4'-sulfonyldiphenol [PMID 28628672]; Arsenic [PMID 25304211]; Arsenic Trioxide [PMID 22521957]; CH-223191 [PMID 29704546]; Delta(9)-tetrahydrocannabinol [PMID 16597638]; FR900359 [PMID 37730182]; Lactic Acid [PMID 30851411]; Resveratrol [PMID 23557933]; Selenium [PMID 19244175]; Silver [PMID 26014281]; Vitamin E [PMID 19244175]; acrylamide [PMID 32763439]; aflatoxin B1 [PMID 27153756]; aristolochic acid A [PMID 33212167]; benzo[a]pyrene diol epoxide I [PMID 20018196]; bisphenol A [PMID 26364221, 28628672, 29165653, 33670352]; caffeine [PMID 35688186]; cisplatin [PMID 27594783]; copper(II) sulfate [PMID 19549813]; coumarin [PMID 35688186]; dexamethasone [PMID 28628672]; dorsomorphin [PMID 27188386]; geldanamycin [PMID 26705709]; indometacin [PMID 28628672].
NKTR is affected by methyl methanesulfonate [PMID 23649840]; methylmercury chloride [PMID 28001369]; paracetamol [PMID 26690555]; perfluorooctane-1-sulfonic acid [PMID 27153767]; ribonucleotide; sodium arsenite [PMID 12634122, 25879800]; tert-butyl hydroperoxide [PMID 15336504]; testosterone enanthate [PMID 17440010]; valproic acid [PMID 23179753, 26272509, 27188386, 29154799]; vorinostat [PMID 27188386].